Tryptophan metabolism in an organism that the file does not name
Subsystem of OptFlux repository model iCyp752, a genome-scale metabolic model of an organism that the file does not name. It holds 9 reactions and 5 genes.
The model file names no subsystems; reactions are grouped by the subsystem or pathway that their identifiers have in BiGG, VMH, KEGG or MetaCyc, so a group may be only a fragment of its pathway.

1. Aryl-formylamine amidohydrolase (rxn03362), EC 3.5.1.9
   H2O + 5-Hydroxy-N-formylkynurenine <=> H+ + Formate + 5-Hydroxykynurenine  (cytosol)
   Genes: PCC8801_0049

2. N-Formyl-L-kynurenine amidohydrolase (rxn01437), EC 3.5.1.9
   H2O + N-Formylkynurenine <=> H+ + Formate + L-Kynurenine  (cytosol)
   Genes: PCC8801_0049

3. N-Formylanthranilate amidohydrolase (rxn00729), EC 3.5.1.9
   H2O + Formylanthranilate <=> H+ + Formate + Anthranilate  (cytosol)
   Genes: PCC8801_0049

4. L-Kynurenine,NADPH:oxygen oxidoreductase (3-hydroxylating) (rxn01438), EC 1.14.13.9
   H+ + NADPH + O2 + L-Kynurenine => H2O + NADP + 3-Hydroxy-L-kynurenine  (cytosol)
   Genes: PCC8801_0812

5. 5-Hydroxykynurenamine decarboxy-lyase (rxn03360), EC 4.1.1.28
   H+ + 5-Hydroxykynurenine => CO2 + 5-Hydroxykynurenamine  (cytosol)
   Genes: PCC8801_0883

6. 5-Hydroxy-L-tryptophan decarboxy-lyase (rxn01948), EC 4.1.1.28
   H+ + 5-Hydroxy-L-tryptophan => CO2 + Serotonin  (cytosol)
   Genes: PCC8801_0883

7. L-Tryptophan decarboxy-lyase (rxn00484), EC 4.1.1.28
   H+ + L-Tryptophan => CO2 + Tryptamine  (cytosol)
   Genes: PCC8801_0883

8. L-Tryptophan:oxygen 2-oxidoreductase(decarboxylating) (rxn00479), EC 1.13.12.3
   O2 + L-Tryptophan => H2O + CO2 + Indole-3-acetamide  (cytosol)
   Genes: PCC8801_3473

9. Indol-3-yl-pyruvate carboxy-lyase (rxn01450), EC 4.1.1.74
   H+ + Indolepyruvate => CO2 + Indoleacetaldehyde  (cytosol)
   Genes: PCC8801_2156

Genes: PCC8801_0049, PCC8801_0812, PCC8801_0883, PCC8801_3473, PCC8801_2156